Reaction: ADP + Glycogenin = L-tyrosine-O-adenyl residue + phosphate
Not balanced or not checked.

The same reaction in each source database:
- ModelSEED: Phosphate + H+ + Glutamine-synthetase-adenylyl-Tyr = ADP + GLYCOGENIN

Names: [glutamine synthetase]-adenylyl-L-tyrosine phosphorylase
EC numbers: 2.7.7.89 ([glutamine synthetase]-adenylyl-L-tyrosine phosphorylase)
Source identifiers: ModelSEED rxn48511
MetaNetX MNXR188043
